Curated chemical-gene interactions, Comparative Toxicogenomics Database
Organism: Bos taurus

The compound results in increased phosphorylation of protein:
- CREB1 (PMID 15725338)

Interactions in context:
- the compound binds to and results in increased activity of DRD1 protein (PMID 15725338)

Compound: 2,3,4,5-Tetrahydro-7,8-dihydroxy-1-phenyl-1H-3-benzazepine (MeSH D015647)
